Regulation of MITF-M dependent genes involved in metabolism

Organism: Homo sapiens
Source: Reactome R-HSA-9854907

MITF contributes to cellular energetics by regulating the expression of genes such as PPARGC1A, a regulator of mitochondrial biogenesis. MITF-dependent PPARGC1A expression shifts cells towards oxidative phosphorylation (Haq et al, 2013; Vazquez et al, 2013). MITF also promotes the expression of SIRT1, an NAD-dependent deacetylase that acts as a rheostat for cellular energetics. SIRT1 contributes to proliferation and inhibition of senescence in part through its regulation of p300 (Ohanna et al, 2014; Bouras et al, 2005).
PMID: 23416000, 23477830, 24742694, 15632193

Part of: MITF-M-dependent gene expression

Steps in order:

Reaction 1: MITF-M dimer binds the PPARGC1A promoter
Inputs: PPARGC1A gene + MITF-M dimer
Outputs: MITF-M dimer:PPARGC1A gene
Takes place in: nucleoplasm
MITF-M binds to M-box elements in the promoter of PPARGC1A to drive its expression as assessed by ChIP and reporter gene assay (Vazquez et al, 2013; Haq et al, 2013). Expression of PPARGC1A is low in primary melanocytes but upregulated in the subset of melanomas with high MITF-M expression. Together, MITF-M and PPARGC1A stimulate expression of a panel of genes involved in oxidative phosphorylation and mitochondrial biogenesis. In this way, MITF-M contributes to the metabolic reprogramming of cells downstream of PPARGC1A (Huber et al, 2003; Vazquez et al, 2013; Haq et al, 2103; reviewed in Goding and Arnheiter, 2019).
This signaling axis is also regulated by the MAP kinase pathway: melanoma cells expressing BRAF V600E have lower expression levels of MITF-M and consequently lower expression of PPARGC1A than melanomas with wild-type BRAF, and are more dependent on glycolysis for energy production and other metabolic needs. Inhibition of BRAF in melanoma shifts metabolic programming towards oxidative phosphorylation through an upregulation of MITF-M expression (Haq et al, 2013; reviewed in Goding and Arnheiter, 2019; Falletta et al, 2022)
Where:
  MITF-M dimer = complex of 2 MITF-M
  MITF-M dimer:PPARGC1A gene = complex of PPARGC1A gene, MITF-M dimer
PMID: 23416000, 35912100, 31123060, 23477830, 12944398
Follows, from another pathway: MITF dimerizes (in Transcriptional and post-translational regulation of MITF-M expression and activity)
Next: step 2

Reaction 2: MITF-M-dependent PPARGC1A gene expression
Inputs: PPARGC1A gene
Outputs: PPARGC1A
Takes place in: nucleoplasm
Activated by: MITF-M dimer:PPARGC1A gene (active unit: MITF-M)
MITF-M activates the expression of PPARGC1A by binding to E-box elements in its promoter (Haq et al, 2013; Vazquez et al 2013). PPARGC1A is a transcriptional co-activator that has roles in mitochondrial biogenesis and expression of genes involved in oxidative phosphorylation (Mootha et al, 2003; reviewed in Goding and Arnheiter, 2019). Upregulation of PPARGC1A consequently promotes a metabolic shift towards oxidative phosphorylation (Haq et al, 2013; Vazquez et al, 2013; reviewed in Falletta et al, 2022). PPARGC1A has also been identified as a transcriptional activator of MITF-M in concert with SOX10, establishing a positive feedback loop (Shoag et al, 2013).
PMID: 23416000, 23201126, 12808457, 35912100, 31123060, 23477830

Reaction 3: MITF-M dimer binds SIRT1 promoter
Inputs: MITF-M dimer + SIRT1 gene
Outputs: MITF-M dimer:SIRT1 gene
Takes place in: nucleoplasm
MITF-M binds to the promoter of the histone deacetylase gene SIRT1 as assessed by ChIP (Strub et al, 2011). Consistent with this, knockdown of MITF-M by siRNA reduces the levels of SIRT1 mRNA and protein expression in melanoma cell lines and patient biopsy samples, concurrent with a reduction in the levels of deacetylation of known SIRT1 targets such as TP53 (Ohanna et al, 2014).
MITF-M-dependent SIRT1 expression contributes to proliferation and suppression of senescence in melanoma cells (Ohanna et al, 2014; reviewed in Goding and Arnheiter, 2019). SIRT1 expression may also contribute to metabolic reprogramming through deacetylation of targets such as PPARGC1A and CBP/p300 (Bosch-Presegue and Vaquero, 2011; Canto et al, 2009; Bouras et al, 2005)
Where:
  MITF-M dimer:SIRT1 gene = complex of MITF-M dimer, SIRT1 gene
PMID: 19262508, 21258399, 21941620, 31123060, 24742694, 15632193
Follows, from another pathway: MITF dimerizes (in Transcriptional and post-translational regulation of MITF-M expression and activity)
Next: step 4

Reaction 4: MITF-M-dependent SIRT1 gene expression
Inputs: SIRT1 gene
Outputs: SIRT1
Takes place in: nucleoplasm
Activated by: MITF-M dimer:SIRT1 gene (active unit: MITF-M dimer)
MITF-M-dependent SIRT1 expression contributes to cellular proliferation and suppression of senescence in melanoma cells (Ohanna et al, 2014). SIRT1 contributes to metabolic reprogramming downstream of MITF-M through regulation of acetylation of targets such as PPARGC1A and CBP/EP300 (Bosch-Segue and Vaquero, 2011; Canto et al, 2009; Bouras et al, 2005; reviewed in Goding and Arnheiter, 2019; Falletta et al, 2022).
PMID: 19262508, 21941620, 35912100, 31123060, 24742694, 15632193
Leads on, in another pathway, to: SIRT1 deacetylates HINT1 dimer (in Transcriptional and post-translational regulation of MITF-M expression and activity)

Genes (3): MITF, PPARGC1A, SIRT1